Protein: PPM1D (protein phosphatase, Mg2+/Mn2+ dependent 1D)
Species: Homo sapiens
Database: PhosphoSitePlus regulatory sites
Protein type: Cell cycle regulation; EC 3.1.3.16; Motility/polarity/chemotaxis; Nuclear receptor co-regulator; PHOSPHATASE; Protein phosphatase, Ser/Thr (non-receptor)
UniProt: O15297

Modified sites with a known effect (1):
- S85 phosphorylation: PLPDAGAsPAPSRCC | domain PP2C | function: protein degradation; ubiquitination | process: DNA repair, induced; signaling pathway regulation | note: protein stabilization takes place after IR treatment and ATM activation | PMID 23871434
